Organism: Brucella canis (strain ATCC 23365 / NCTC 10854 / RM-666)

Sub-pathway: isopentenyl diphosphate from 1-deoxy-D-xylulose 5-phosphate
Step 5 of 6: 4-hydroxy-3-methylbut-2-en-1-yl diphosphate synthase (flavodoxin), gene ispG (BCAN_A1816), UniProt A9M820, EC 1.17.7.3
  (2E)-4-hydroxy-3-methylbut-2-enyl diphosphate + oxidized [flavodoxin] + H2O + 2 H(+) = 2-C-methyl-D-erythritol 2,4-cyclic diphosphate + reduced [flavodoxin] [RHEA:43604]
  Cofactors: [4Fe-4S] cluster
  Evidence for the pathway: by sequence model

Pathway: isopentenyl diphosphate biosynthesis via DXP pathway (isoprenoid biosynthesis) in Brucella canis (strain ATCC 23365 / NCTC 10854 / RM-666).
